A compound

[Properties]
* Formula: C41H71NO4
* Exact mass: 641.5383
* Mol weight: 642.01

[Classification]
* Lipids > FA  Fatty acyls > FA07 Fatty esters > FA0703 Cyano esters

This compound is 1,3-Di-(octadec-9Z-enoyl)-1-cyano-2-methylene-propane-1,3-diol.
KEGG compound C13845

[Cross-references]
* PubChem: 854090
* ChEBI: 34057
* LIPIDMAPS: LMFA07030001
* NIKKAJI: J2.786.592E
